Pathway figure: JAK-STAT signaling pathway
Paper: Flavonoids in Inflammatory Bowel Disease: A Review. Teresa Vezza, et al. Nutrients. 2016 Apr;8(4):211. PMC4848680, Figure 7
Candidate Homo sapiens genes, from OCR of the figure and alias matching: JAK2, STAT2, STAT1, STAT4, JAK1, TYK2, JAK3, STAT3, STAT6, STAT5A, STAT5B

Caption: JAK-STAT signaling pathway. Upon the binding ligand, receptor-associated Janus Kinases (JAKs) become activated and mediate phosphorylation of specific receptor tyrosine residues. This leads to the recruitment of specific STATs (Signal Transducers and Activators of Transcription), which are then also tyrosine-phosphorylated. Activated STATs are released from the receptor, they dimerize and translocate to the nucleus to bind target genes associated with proliferation, differentiation and survival of the cells, including immune cells. The inhibition of JAK-STAT signaling pathway by flavonoids treatments leads to an immunomodulatory effect.
